Cldn14 (MGI:MGI:1860425)
GO-CAM causal activity model. Organism: Mus musculus.

Other statements:
- Cldn14 (located in bicellular tight junction (part of reticular membrane; overlaps Deiter's cell; overlaps cochlear outer hair cell)) [direct assay: PMID 17130295]
- Cldn14 (located in plasma membrane) [direct assay: PMID 17130295]